Organism: Homo sapiens

Regulation collected from pathway and interaction resources:
1. IRX1 (Iroquois-class homeodomain protein IRX-1) induces transcription of [this gene product] [SIGNOR; PMID 20440264]

Intercellular roles and location: ecm, extracellular, intracellular, ligand, secreted

Target: SPON1
Identifier: Q9HCB6
Protein name: Spondin-1